4-O-demethylsphaerophorin (cpd47008) in ModelSEED biochemistry

formula C22H25O7, charge -1, mass 401.435; SMILES CCCCCCCc1cc(OC(=O)c2c(C)cc(O)cc2O)cc(O)c1C(=O)[O-]; InChIKey ROLBJWWAILRAHU-UHFFFAOYSA-M

MetaCyc CPD-25033

Formed in:
- Acetyl-CoA + 5 H+ + 6 Malonyl-CoA + Octanoyl-CoA => H2O + 8 CoA + 6 CO2 + 4-O-demethylsphaerophorin (rxn58742)
- H2O + 3-heptyl-2,4-dihydroxy-6-methylbenzoyl-[pks] + orsellinoyl-[pks] <=> H+ + 2 Polyketide-ACP-Proteins + 4-O-demethylsphaerophorin (rxn59689)
Consumed in:
- O2 + Reduced flavin + 4-O-demethylsphaerophorin <=> 2 H2O + H+ + Flavin + 4-O-demethylgrayanate (rxn60452)